One subsystem of Nogales2020 - Genome-scale metabolic network of Pseudomonas putida (iJN1462) (BioModels BIOMD0000001093), a genome-scale metabolic model of Pseudomonas putida: 18 reactions and 16 genes.
The model assigns no subsystems; reactions are grouped by the KEGG pathway of their KEGG reaction, so a group may be only a fragment of its pathway.

reaction | equation | compartment | EC | gene rule | PMID
4-hydroxy-2-oxopentanoate aldolase | 4-Hydroxy-2-oxopentanoate => Acetaldehyde + Pyruvate | cytosol | 4.1.3.39, 4.1.2.n4 | pWW0_092 | -
Acetaldehyde dehydrogenase (acetylating) | Acetaldehyde + Coenzyme A + Nicotinamide adenine dinucleotide <=> Acetyl-CoA + H+ + Nicotinamide adenine dinucleotide - reduced | cytosol | 1.2.1.10 | pWW0_093 | -
Benzoate 1 2 dioxygenase | H+ + M-toluate + Nicotinamide adenine dinucleotide - reduced + O2 => 1,2-Dihydroxy-3-methylcyclohexa-3,5-dienecarboxylate + Nicotinamide adenine dinucleotide | cytosol | 1.14.12.10, 1.14.12.- | pWW0_102 and pWW0_101 and pWW0_100 | -
1 2 dihydrodihydroxybenzoate dehydrogenase | 1,2-Dihydroxy-3-methylcyclohexa-3,5-dienecarboxylate + Nicotinamide adenine dinucleotide => 3-Methylcatechol + CO2 + Nicotinamide adenine dinucleotide - reduced | cytosol | 1.3.1.- | pWW0_099 | -
Catechol 2 3 dioxygenase  m xylene | 3-Methylcatechol + O2 => 2-Hydroxy-6-keto-2,4-heptadienoate + H+ | cytosol | 1.13.11.-, 1.13.11.39, 1.13.11.2 | pWW0_097 | -
Toluene monooxygenase  pWW0 | H+ + M-Xylene + Nicotinamide adenine dinucleotide - reduced + O2 => 3-methylbenzyl alcohol + H2O + Nicotinamide adenine dinucleotide | cytosol | 1.14.13.- | pWW0_129 and pWW0_130 | -
Benzyl alcohol dehydrogenase | 3-methylbenzyl alcohol + Nicotinamide adenine dinucleotide => 3-Methylbenzaldehyde + H+ + Nicotinamide adenine dinucleotide - reduced | cytosol | 1.1.1.90, 1.1.1.21 | pWW0_128 | -
Benzoate 1 2 dioxygenase | H+ + Nicotinamide adenine dinucleotide - reduced + O2 + P-toluate => Cis-1,2-Dihydroxy-4-methylcyclohexa-3,5-diene-1-carboxylate + Nicotinamide adenine dinucleotide | cytosol | 1.14.12.10, 1.14.12.- | pWW0_102 and pWW0_101 and pWW0_100 | -
1 2 dihydrodihydroxybenzoate dehydrogenase | Cis-1,2-Dihydroxy-4-methylcyclohexa-3,5-diene-1-carboxylate + Nicotinamide adenine dinucleotide => 4-Methylcatechol + CO2 + Nicotinamide adenine dinucleotide - reduced | cytosol | 1.3.1.67 | pWW0_099 | -
Catechol 2 3 dioxygenase | 4-Methylcatechol + O2 => H+ + 2-Hydroxy-5-methyl-cis,cis-muconic semialdehyde | cytosol | 1.13.11.2 | pWW0_097 | -
2 Hydroxymuconate semialdehyde | H2O + 2-Hydroxy-5-methyl-cis,cis-muconic semialdehyde + Nicotinamide adenine dinucleotide => 2 H+ + 2-Hydroxy-5-methyl-cis,cis-muconate + Nicotinamide adenine dinucleotide - reduced | cytosol | 1.2.1.32, 1.2.1.85 | pWW0_096 | -
4 oxalocrotonate tautomerase  pXylene | 2-Hydroxy-5-methyl-cis,cis-muconate <=> 2-oxo-5-methyl-cis-muconate | cytosol | 5.3.2.6 | pWW0_090 or PP_2504 | -
4 oxalocrotonate decarboxylase p xylene | 2-oxo-5-methyl-cis-muconate + H+ => 2-Hydroxy-cis-hex-2,4-dienoate + CO2 | cytosol | 4.1.1.77 | pWW0_091 | -
2 oxopent 4 enoate hydratase p xylene | 2-Hydroxy-cis-hex-2,4-dienoate + H2O => 4-Hydroxy-2-oxohexanoic acid | cytosol | 4.2.1.80, 4.2.1.132 | pWW0_094 | -
4-hydroxy-2-oxopentanoate aldolase(p-xylene) | 4-Hydroxy-2-oxohexanoic acid => Propanal + Pyruvate | cytosol | 4.1.3.39, 4.1.3.43, 4.1.2.n4 | pWW0_092 | -
2 hydroxymuconic semi aldehyde  p xylene | H2O + 2-Hydroxy-5-methyl-cis,cis-muconic semialdehyde => 2-Hydroxy-cis-hex-2,4-dienoate + Formate + H+ | cytosol | 3.7.1.9 | pWW0_095 | -
Toluene monooxygenase  pWW0 | H+ + Nicotinamide adenine dinucleotide - reduced + O2 + P-methyltoluene => 4-methylbenzyl alcohol + H2O + Nicotinamide adenine dinucleotide | cytosol | 1.14.13.- | pWW0_129 and pWW0_130 | -
Benzyl alcohol dehydrogenase | 4-methylbenzyl alcohol + Nicotinamide adenine dinucleotide => P-methylbenzaldehyde + H+ + Nicotinamide adenine dinucleotide - reduced | cytosol | 1.1.1.90, 1.1.1.21 | pWW0_128 | -

Subsystem: Xylene degradation